# CRHR2
Type: protein
Organism: Homo sapiens
Identifier: Q13324
Protein name: Corticotropin-releasing hormone receptor 2

Targets:
- CRHR2 up-regulates the activity of GNA15 by binding. PMID 37742189, PMID 35302493
- CRHR2 up-regulates the activity of GNAI1 by binding. PMID 35302493
- CRHR2 up-regulates the activity of GNAI2 by binding. PMID 35302493
- CRHR2 up-regulates the activity of GNAO1 by binding. PMID 37742189, PMID 35302493
- CRHR2 up-regulates the activity of GNAS by binding. PMID 37742189, PMID 35302493
- CRHR2 up-regulates the activity of GNAZ by binding. PMID 35302493